# trimethyl-[(5-methyl-2-furanyl)methyl]ammonium
Type: chemical
Organism: Homo sapiens
Identifier: CHEBI:94038

Targets:
1. trimethyl-[(5-methyl-2-furanyl)methyl]ammonium (chemical) up-regulates the activity of CHRM1 by chemical activation. PMID 9224827
2. trimethyl-[(5-methyl-2-furanyl)methyl]ammonium (chemical) up-regulates the activity of CHRM2 by chemical activation. PMID 9224827
3. trimethyl-[(5-methyl-2-furanyl)methyl]ammonium (chemical) up-regulates the activity of CHRM3 by chemical activation. PMID 9224827
4. trimethyl-[(5-methyl-2-furanyl)methyl]ammonium (chemical) up-regulates the activity of CHRM4 by chemical activation. PMID 9224827